# (-)-Cyclopenine
KEGG compound C22623
Also called: (3S,3'R)-4-Methyl-3'-phenyl-1H-spiro[1,4-benzodiazepine-3,2'-oxirane]-2,5-dione

[Reactions]
* Dehydrocyclopeptine + 2-Oxoglutarate + Oxygen <=> (-)-Cyclopenine + Succinate + CO2 (R13111, EC 1.14.11.81)
* (-)-Cyclopenine <=> Viridicatin + Methyl isocyanate (R13135, EC 4.1.99.27)
